# AZD7545
Type: synthetic organic

Targets:
pyruvate dehydrogenase kinase 1 [PDK1] (inhibitor, inhibition; pIC50 7.4; human; PMID 14641019)
pyruvate dehydrogenase kinase 2 [PDK2] (inhibitor, inhibition; pIC50 8.2; human; PMID 14641019)